A KEGG ortholog group

## Functional classification
  KEGG Orthology (KO) > Brite Hierarchies > Protein families: genetic information processing > Transcription factors
  Transcription factors > Eukaryotic type > Basic leucine zipper (bZIP) > ZIP only

This ortholog is GC-rich sequence DNA-binding factor.
KEGG ortholog K09061
Symbol: GCF, C2orf3

## Genes in model organisms
  Homo sapiens (human): GCFC2
  Mus musculus (house mouse): Gcfc2
  Rattus norvegicus (rat): Gcfc2
  Danio rerio (zebrafish): gcfc2

## References
  Takimoto M et al. Molecular analysis of the GCF gene identifies revisions to the cDNA and amino acid sequences(1). Biochim Biophys Acta 1447:125-31 (1999) doi:10.1016/s0167-4781(99)00127-x
  Yoshimoto R et al. Identification of a novel component C2ORF3 in the lariat-intron complex: lack of C2ORF3 interferes with pre-mRNA splicing via intron turnover pathway. Genes Cells 19:78-87 (2014) doi:10.1111/gtc.12114
